A mathematical model

Compartments: Cell (size 1) CL:0000000; Extracellular (size 1) GO:0005576

Species
- x1 [Cell]: initial 12.3974. Original encoded model had simulation type set to 'fixed' and not 'reactions'
- x2 [Cell]: initial 28336.8; PR:000000001
- x3 [Cell]: initial 0; NCIT:C120268
- x4 [Cell]: initial 0
- x5 [Cell]: initial 0
- x6 [Cell]: initial 0; PR:000000001
- x7 [Cell]: initial 0
- x8 [Cell]: initial 0; PR:000000001
- x9 [Extracellular]: initial 9000; NCIT:C120268

Reactions
1. r001 - mA_transcription: (nothing) => x1 [Cell]
   rate = Cell * Constant_flux__irreversible(k_mA_C_gA)
2. r002 - A_translation: x1 [Cell] => x1 [Cell] + x2 [Cell]
   rate = Cell * k_pA * x1
   GO:0006412
3. r003 - mA_degradation: x1 [Cell] => (nothing)
   rate = Cell * d_mA * x1
4. r004 - A_degradation: x2 [Cell] => (nothing)
   rate = Cell * d_A * x2
5. r005 - AI2_dim_1: x2 [Cell] + x3 [Cell] => (nothing)
   rate = Cell * k_2f * x2 * x3
   NCIT:C97201
6. r006a - I_transport: x3 [Cell] => (nothing)
   rate = Cell * k_d * x3
   GO:0006810
7. r007 - I_degradation: x3 [Cell] => (nothing)
   rate = Cell * d_I * x3
8. r008 - Ie_degradation: x9 [Extracellular] => (nothing)
   rate = Extracellular * d_Ie * x9
9. r009 - AI2_degradation: x4 [Cell] => (nothing)
   rate = Cell * d_AI2 * x4
10. r010 - mB_transcription: (nothing) => x5 [Cell]
   modifier: x4 [Cell] (raises the rate)
   rate = Cell * function_for_r010___x5_transcription(k_mB_C_gB, x4, gamma_1)
11. r011 - B_translation: x5 [Cell] => x5 [Cell] + x6 [Cell]
   rate = Cell * k_pB * x5
   GO:0006412
12. r012 - B_degradation: x6 [Cell] => (nothing)
   rate = Cell * d_B * x6
13. r013 - mB_degradation: x5 [Cell] => (nothing)
   rate = Cell * d_mB * x5
14. r014 - mC_transcription: (nothing) => x7 [Cell]
   modifiers: x4 [Cell], x6 [Cell] (lowers the rate)
   rate = Cell * function_for_r014___C_translation(k_mC_C_gC, x4, Beta_1, gamma_4, x6, Beta_2, gamma_5, gamma_2, gamma_3)
15. r015 - C_translation: x7 [Cell] => x7 [Cell] + x8 [Cell]
   rate = Cell * k_pC * x7
   GO:0006412
16. r016 - C_degradation: x8 [Cell] => (nothing)
   rate = Cell * d_C * x8
17. r017 - mC_degradation: x7 [Cell] => (nothing)
   rate = Cell * d_mC * x7
18. r018 - AI2_dim_2: x4 [Cell] => (nothing)
   rate = Cell * k_3r * x4
19. r019 - AI2_dim_3: (nothing) => x2 [Cell] + x3 [Cell]
   rate = Cell * function_for_r019___AI2_dim_3(k_2r, M)
20. r020 - AI2_dim_4: (nothing) => x4 [Cell]
   rate = Cell * function_for_r020___AI2_dim_4(k_3f, M)
   NCIT:C97201
21. r006b - I_transport: x9 [Extracellular] => x9 [Extracellular] + x3 [Cell]
   rate = k_d * x9
   GO:0006810
22. r006c - I_transport: x9 [Extracellular] => (nothing)
   rate = Extracellular * function_for_r006c(K_cells, k_d, x9)
   GO:0006810
23. r006d - I_transport: (nothing) => x9 [Extracellular]
   modifier: x3 [Cell] (raises the rate)
   rate = function_for_r006d(K_cells, k_d, x3)
   GO:0006810

Rules and equations
- J1 = 2 * abs(x9 - Metabolite_17) / sum_abs_dx8
- Sensitivity = 1 / max(1e-15, J1)
- J2 = abs(x8 - Metabolite_16) / max(1e-15, abs(x9 - Metabolite_17))
- Precision = 1 / max(1e-15, J2)
- M = -(d_AI + k_2r) / (4 * k_3f) + 1 / (4 * k_3f) * sqrt((d_AI + k_2r)^2 + 8 * k_3f * (k_2f * x2 * x3 + 2 * k_3r * x4))
- K_cells = V_cell * N_cells / V_medium
- d(sum_abs_dx8)/dt = abs(rateOf(x8))
- d(P_theta)/dt = abs(rateOf(x6))

Functions
- Constant_flux__irreversible(v) = v
- function_for_r014___C_translation(KmCCgC, x4, Beta1, gamma4, x6, Beta2, gamma5, gamma2, gamma3) = KmCCgC * (x4 + Beta1 * gamma4 * x6 + Beta2 * gamma5 * x4 * x6) / (gamma2 + gamma3 * x4 + gamma4 * x6 + gamma5 * x4 * x6)
- function_for_r020___AI2_dim_4(k3, M) = k3 * M * M
- function_for_r019___AI2_dim_3(k_2r, M) = k_2r * M
- function_for_r006d(Kcells, kd, x3) = Kcells * kd * x3
- function_for_r010___x5_transcription(K_mbC_gB, x4, gamma1) = K_mbC_gB * x4 / (gamma1 + x4)
- function_for_r006c(Kcells, kd, x9) = Kcells * kd * x9

Parameters
k_mA_C_gA (k_mA*C_gA) = 104; k_mB_C_gB (k_mB*C_gB) = 1; k_mC_C_gC (k_mC*C_gC) = 1; d_mA = 0.3624; d_mB = 0.3624; d_mC = 0.3624; k_pA = 80; k_pB = 1; k_pC = 11.42; d_A = 0.035; d_B = 0.016; d_C = 0.2784
k_d = 0.06; k_2f = 0.1; k_3f = 0.1; k_2r = 20; k_3r = 1; gamma_1 = 107.4; gamma_2 = 0.2; gamma_3 = 0.01; gamma_4 = 1.15; gamma_5 = 8.56; Beta_1 = 0.05; Beta_2 = 0.05
d_I = 0.0164; d_Ie = 0.0164; d_AI = 0.035; d_AI2 = 0.035; V_cell = 1e-15; N_cells = 2.4e+08; V_medium = 180; sum_abs_dx8 (sum(abs_dx8)) = 1e-15; P_theta = 0; Metabolite_16 (Initial for x8) = 0; Metabolite_17 (Initial for x9) = 9000

Initial assignments
- x1 = 0.0432 * 104 / 0.3624
- x2 = 0.0432 * 104 * 80 / (0.3624 * 0.035)
- x9 = 50 * 180
- Metabolite_16 = x8
- Metabolite_17 = x9

This is Boada2016 - Incoherent type 1 feed-forward loop (I1-FFL) (BioModels BIOMD0000000696).

Publication: PMID 26968941
Annotated as: NCIT:C19061, EFO:0001773

Boada2016 - Incoherent type 1 feed-forward loop (I1-FFL)
A synthetic-biology mathematical modelling framework that was constructed to provide guidelines for experimental implementation and parameter optimisation resulted in a biological device demonstrating desired behaviour.
This model is described in the article:
Multi-objective optimization framework to obtain model-based guidelines for tuning biological synthetic devices: an adaptive network case.
Boada Y, Reynoso-Meza G, Picó J, Vignoni A.
BMC Syst Biol 2016 Mar; 10: 27
Abstract:
Model based design plays a fundamental role in synthetic biology. Exploiting modularity, i.e. using biological parts and interconnecting them to build new and more complex biological circuits is one of the key issues. In this context, mathematical models have been used to generate predictions of the behavior of the designed device. Designers not only want the ability to predict the circuit behavior once all its components have been determined, but also to help on the design and selection of its biological parts, i.e. to provide guidelines for the experimental implementation. This is tantamount to obtaining proper values of the model parameters, for the circuit behavior results from the interplay between model structure and parameters tuning. However, determining crisp values for parameters of the involved parts is not a realistic approach. Uncertainty is ubiquitous to biology, and the characterization of biological parts is not exempt from it. Moreover, the desired dynamical behavior for the designed circuit usually results from a trade-off among several goals to be optimized.We propose the use of a multi-objective optimization tuning framework to get a model-based set of guidelines for the selection of the kinetic parameters required to build a biological device with desired behavior. The design criteria are encoded in the formulation of the objectives and optimization problem itself. As a result, on the one hand the designer obtains qualitative regions/intervals of values of the circuit parameters giving rise to the predefined circuit behavior; on the other hand, he obtains useful information for its guidance in the implementation process. These parameters are chosen so that they can effectively be tuned at the wet-lab, i.e. they are effective biological tuning knobs. To show the proposed approach, the methodology is applied to the design of a well known biological circuit: a genetic incoherent feed-forward circuit showing adaptive behavior.The proposed multi-objective optimization design framework is able to provide effective guidelines to tune biological parameters so as to achieve a desired circuit behavior. Moreover, it is easy to analyze the impact of the context on the synthetic device to be designed. That is, one can analyze how the presence of a downstream load influences the performance of the designed circuit, and take it into account.